CBP-PIAS3-SMAD3 (CREBBP-PIAS3-SMAD3)
Signalling relations curated in SPIKE. Organism: Homo sapiens.
Transcryption activation complexmediated by the general coactivator CREBBP

Proc Natl Acad Sci U S A. 2004 Jan 6;101(1):99-104.

Complex with members: CREBBP, PIAS3, SMAD3